(6E)-8-hydroxylinalool + reduced [NADPH--hemoprotein reductase] + O2 = (6E)-8-oxolinalool + oxidized [NADPH--hemoprotein reductase] + 2 H2O + H(+)
Rhea reaction RHEA:32639

Left side:
- (6E)-8-hydroxylinalool [(2E)-2,6-dimethylocta-2,7-diene-1,6-diol]: CHEBI:15662; formula C10H18O2, charge 0; SMILES C=CC(C)(O)CC/C=C(\C)CO
- reduced [NADPH--hemoprotein reductase]: GENERIC:11964; reactive part FMNH2 (CHEBI:57618)
- O2 [dioxygen]: CHEBI:15379; formula O2, charge 0; SMILES O=O
Right side:
- (6E)-8-oxolinalool: CHEBI:64259; formula C10H16O2, charge 0; SMILES C=CC(C)(O)CC/C=C(\C)C=O
- oxidized [NADPH--hemoprotein reductase]: GENERIC:11965; reactive part FMN (CHEBI:58210)
- H(+) [hydron]: CHEBI:15378; formula H, charge 1; SMILES [H+]
- 2 x H2O [water]: CHEBI:15377; formula H2O, charge 0; SMILES O
Reaction SMILES (left to right): C=CC(C)(O)CC/C=C(\C)CO.CC1=C(C)C=C2C(=C1)NC1=C(NC(=O)NC1=O)N2C[C@H](O)[C@H](O)[C@H](O)COP(=O)([O-])[O-].O=O>>C=CC(C)(O)CC/C=C(\C)C=O.CC1=C(C)C=C2C(=C1)/N=C1/C(=O)[N-]C(=O)N=C1N2C[C@H](O)[C@H](O)[C@H](O)COP(=O)([O-])[O-].[H]O[H].[H]O[H].[H+]
Status: approved, chemically balanced.
Cross-references: MetaCyc RXN-12966; KEGG R09924
Comment: RHEA:32639 part of RHEA:32635

Literature: PMID:8376348, PMID:2295633
